MNXR155359: Chromate reductase

Reaction: Chromite + superoxide + 2 H2O2 + 2 NAD(+) = 2 NADH + 2 O2 + chromate
Not balanced or not checked.
Compounds:
- Chromite (MNXM1092735; biggM:cro2)
- superoxide (MNXM1107906; chebi:18421), O2, charge -1, SMILES [O][O-]
- H2O2 (MNXM732620; chebi:16240), H2O2, charge 0, SMILES [H]OO[H]
- NAD(+) (MNXM8; chebi:57540), C21H26N7O14P2, charge -1, SMILES NC(=O)C1=CC=C[N+]([C@@H]2O[C@H](COP(=O)([O-])OP(=O)([O-])OC[C@H]3O[C@@H](N4C=NC5=C4N=CN=C5N)[C@H](O)[C@@H]3O)[C@@H](O)[C@H]2O)=C1
- NADH (MNXM10; chebi:57945), C21H27N7O14P2, charge -2, SMILES NC(=O)C1=CN([C@@H]2O[C@H](COP(=O)([O-])OP(=O)([O-])OC[C@H]3O[C@@H](N4C=NC5=C4N=CN=C5N)[C@H](O)[C@@H]3O)[C@@H](O)[C@H]2O)C=CC1
- O2 (MNXM735438; chebi:15379), O2, charge 0, SMILES O=O
- chromate (MNXM736620; chebi:35404), CrO4, charge -2, SMILES O=[Cr](=O)([O-])[O-]

The same reaction in each source database:
- BiGG CRO4Rx (Chromate reductase): 2 Hydrogen peroxide + 2 Nicotinamide adenine dinucleotide + Superoxide anion + Chromite = 2 H+ + 2 Nicotinamide adenine dinucleotide - reduced + 2 O2 O2 + Chromate
